Enzyme: ABC-type Cd2+ transporter
EC 7.2.2.2
Class: Translocases > Catalysing the translocation of inorganic cations > Linked to the hydrolysis of a nucleoside triphosphate
Systematic name: ATP phosphohydrolase (ABC-type, heavy-metal-exporting)
Also called: cadmium-transporting ATPase (ambiguous); ABC-type cadmium-transporter

[Reaction]
  ATP + H2O + Cd2+[side 1] = ADP + phosphate + Cd2+[side 2]

[Substrates]
  ATP; H2O; Cd2+[side 1]

[Products]
  ADP; phosphate; Cd2+[side 2]

[Comment]
  An ATP-binding cassette (ABC) type transporter, characterized by the presence of two similar ATP-binding domains/proteins and two integral membrane domains/proteins. Does not undergo phosphorylation during the transport process. A yeast enzyme that exports some heavy metals, especially Cd2+, from the cytosol into the vacuole.

[History]
  EC 7.2.2.2 created 2000 as EC 3.6.3.46, transferred 2018 to EC 7.2.2.2

[References]
  Li ZS et al. The yeast cadmium factor protein (YCF1) is a vacuolar glutathione S-conjugate pump. J Biol Chem 271:6509-17 (1996) PMID:8626454
  Saier MH Jr. Molecular phylogeny as a basis for the classification of transport proteins from bacteria, archaea and eukarya. Adv Microb Physiol 40:81-136 (1998) PMID:9889977
